Text mining of the figure suggests these Homo sapiens genes: VEGFD, VEGFB, PGF, VEGFA, VEGFC, AKT2, AKT3, AKT1, GRIA1, DLG4, CASP14

Caption: aKetamine blockade of NMDA receptors located on GABAergic interneurons results in disinhibition and a rapid but transient glutamate burst that activates AMPA receptors. This leads to stimulation of L-type voltage-dependent calcium channels (VDCCs) and influx of Ca2+ that stimulates VEGF release, which stimulates Flk-1 signaling, including activation of mTORC1 pathway. The mTORC1 pathway controls the translation and synthesis of synaptic proteins, including GluA1 and PSD95, which are required for increases in synaptogenesis and spine maturation. These cellular events are associated with the rapid and sustained antidepressant actions of ketamine. Previous studies demonstrate that BDNF release also plays an essential role in the rapid and sustained actions of ketamine (see ). Abbreviations: VDCC, voltage dependent calcium channel; NMDA, N-methyl-D-aspartate receptor; AMPA, α-amino-3-hydroxy-5-methyl-4-isoxazolepropionic acid receptor; GluA1, subtype of AMPA receptor; PSD95, postsynaptic density protein 95; Akt, a serine/threonine protein kinase; mTORC1, mechanistic target of rapamycin complex 1; VEGF nAb, VEGF neutralizing antibody; ADT, antidepressant.
Paper: Role of neuronal VEGF signaling in the prefrontal cortex in the rapid antidepressant effects of ketamine. Satoshi Deyama, et al. Am J Psychiatry. ;176(5):388-400. PMC6494682, F6
Pathway figure: The cellular actions of ketamine: regulation of VEGF release and Flk-1 signalinga
